# L-cystathionine dizwitterion
Type: small molecule
Organism: Homo sapiens
Identifier: CHEBI:58161

Curated causal relations that act on it:
1. CBS (Cystathionine beta-synthase) up-regulates the quantity of L-cystathionine dizwitterion (small molecule) by chemical modification.
  Evidence (PMID 23981774; Homo sapiens): Cystathionine β-synthase (CBS) is a pyridoxal 5'-phosphate (PLP)-dependent enzyme that catalyzes the condensation of homocysteine with serine to generate cystathionine.
2. L-homocysteine zwitterion (small molecule) up-regulates the quantity of L-cystathionine dizwitterion (small molecule) as its precursor.
  Evidence (PMID 23981774; Homo sapiens): Cystathionine β-synthase (CBS) is a pyridoxal 5'-phosphate (PLP)-dependent enzyme that catalyzes the condensation of homocysteine with serine to generate cystathionine.
3. L-serine zwitterion (small molecule) up-regulates the quantity of L-cystathionine dizwitterion (small molecule) as its precursor.
  Evidence (PMID 23981774; Homo sapiens): Cystathionine β-synthase (CBS) is a pyridoxal 5'-phosphate (PLP)-dependent enzyme that catalyzes the condensation of homocysteine with serine to generate cystathionine.
4. CTH (Cystathionine gamma-lyase) down-regulates the quantity of L-cystathionine dizwitterion (small molecule) by chemical modification.
  Evidence (PMID 19961860; Homo sapiens, kidney, liver, vascular cell): the role of CSE in this reaction pathway is to convert l-cystathionine into l-cysteine whilst generating α-ketobutyrate and ammonia (Fig. 1). The reaction proceeds via an α,γ-elimination mechanism where the C–γ–S bond of l-cystathionine is specifically cleaved to yield l-cysteine.12 Defects in this metabolic pathway are associated with cystathioninuria, l-cysteine deficiency and subsequent impairment of glutathione metabolism, as well as higher plasma homocysteine concentrations.13, 14, 15, 16, 17 Besides its role in the conversion of l-cystathionine into l-cysteine, studies have also shown that CSE can utilize l-cysteine as a substrate for producing H2S via an α,β-elimination reaction (Fig. 1).18, 19, 20 However, to date, no reports have clearly demonstrated the residues that affect CSE-mediated H2S production.